Caption: . Biosynthetic pathway to alkylquinolones in Pseudomonas spp.
Paper: 3-Ketoacyl-ACP synthase (KAS) III homologues and their roles in natural product biosynthesis †Electronic supplementary information (ESI) available. See DOI: 10.1039/c9md00162j . Risa Nofiani, et al. Medchemcomm. 2019 Sep 1;10(9):1517-1530. PMC6786007, F6
Pathway figure: 3-Ketoacyl-ACP synthase (KAS) III homologues and their roles in natural product biosynthesis †Electronic supplementary information (ESI) available. See DOI: 10.1039/c9md00162j
